Pathway figure: PPARA and PPARG signal cascade following their activation by endogenous or synthetic ligands
Paper: Is There a Future for PPARs in the Treatment of Neuropsychiatric Disorders?. Michele Tufano, et al. Molecules. 2020 Mar;25(5):1062. PMC7179196, F1
Possible Homo sapiens genes, matched automatically to the figure's text: TSPO, BDNF, TNF, JAK2
Possible Mus musculus genes, matched automatically to the figure's text: Tspo, Bdnf, Tnf, Jak2

Caption: Schematic representation of PPAR-α and PPAR-γ signal cascade following their activation by endogenous or synthetic ligands. PPAR-α endogenous and synthetic agonists, including PEA and the fibrates, activate PPAR-α that dimerizes with the retinoid X-receptor (RXR) and activates the calcium influx through transcriptional regulation of cyclic AMP response element-binding protein (CREB), which in turn promotes hippocampal brain derived neurotropic factor (BDNF) signaling cascade. PPAR-α activation also upregulates both the steroidogenic acute regulatory protein (StAR), which forms a complex with cholesterol and translocator protein (TSPO) allowing the entry of cholesterol into the inner mitochondria membrane where cholesterol is transformed into pregnenolone (PE), the precursors of all neurosteroids, through the cholesterol side-chain cleavage enzyme (P450scc). PE, which is translocated to cortical and hippocampus glutamatergic pyramidal neurons is then converted in allopregnanolone. Allopregnanolone enhances γ-aminobutyric acid action at GABAA receptors [,] and improves emotional behavior. Allopregnanolone may also exert an important anti-inflammatory action by binding at α2-containing GABAA receptor subtypes located in glial cells, through inhibition of toll-like 4 receptor/NF-κB pathway []. PPAR-γ agonists potentiate the PPAR-γ-induced inhibitory action on NF-κB, which is responsible for microglial activated status, neuroinflammation and neurodegeneration. Moreover, NF-κB inhibits the hippocampal BDNF signaling cascade [,]. Thus, PPAR-γ agonists exert an anti-inflammatory effect, by decreasing pro-inflammatory cytokines IL-6, IL-1β, TNF-α, as well as the JAK-2/STAT3 pathway, which is involved in immunity processes. Additionally, activation of PPAR-γ plays a neuroprotective action by decreasing the inhibition on BDNF signaling pathway.
